# Cdc42-Par6b-Par3-Prkci complex
Organism: Mus musculus
Source: CORUM 5.0

Subunits:
1. Cdc42
2. Pard3
3. Pard6b
4. Prkci